Pyruvate metabolism in Rickettsia helvetica
Subsystem of Lesiczka2024 - Genome-scale metabolic model of Rickettsia helvetica (BioModels MODEL2404170002), a genome-scale metabolic model of Rickettsia helvetica. It holds 13 reactions and 10 genes.
The model assigns no subsystems; reactions are grouped by the KEGG pathway of their KEGG reaction, so a group may be only a fragment of its pathway.

1. Acetyl-CoA C-acetyltransferase, EC 2.3.1.9
   2 Acetyl-CoA <-> Acetoacetyl-CoA + CoA  (cytosol)
   Genes: Ir9_Rh_00257 or Ir9_Rh_00258

2. Acetyl-CoA carboxylase, EC 6.4.1.2
   Acetyl-CoA + ATP + Bicarbonate -> ADP + H+ + Malonyl CoA + Phosphate  (cytosol)
   Genes: Ir9_Rh_01315

3. Acetate kinase, EC 2.7.2.1, 2.7.2.15
   Acetate + ATP <-> Acetyl phosphate + ADP  (cytosol)
   Genes: Ir9_Rh_00710

4. Phosphotransacetylase, EC 2.3.1.8
   Acetyl-CoA + Phosphate <-> Acetyl phosphate + CoA  (cytosol)
   Genes: Ir9_Rh_00709

5. Fumarase, EC 4.2.1.2
   Fumarate + H2O <-> L-Malate  (cytosol)
   Genes: Ir9_Rh_00109

6. Malate dehydrogenase, EC 1.1.1.299, 1.1.1.37
   L-Malate + NAD+ <-> H+ + NADH + Oxaloacetate  (cytosol)
   Genes: Ir9_Rh_01136

7. Malic enzyme (NADP), EC 1.1.1.40
   L-Malate + NADP+ -> CO2 + NADPH + Pyruvate  (cytosol)
   Genes: Ir9_Rh_01125

8. D-lactate dehydrogenase, EC 1.1.1.28
   D-Lactate + NAD+ <-> H+ + NADH + Pyruvate  (cytosol)

9. Pyruvate,phosphate dikinase., EC 2.7.9.1
   ATP + Phosphate + Pyruvate -> AMP + H+ + Phosphoenolpyruvate + Diphosphate  (cytosol)
   Genes: Ir9_Rh_01308

10. Pyruvate kinase, EC 2.7.1.40
   ADP + H+ + Phosphoenolpyruvate -> ATP + Pyruvate  (cytosol)
   Genes: Ir9_Rh_00301

11. Glyoxalase III, EC 4.2.1.130
   H2O + Methylglyoxal -> H+ + D-Lactate  (cytosol)

12. 2-isopropylmalate synthase, EC 2.3.3.13
   3-Methyl-2-oxobutanoate + Acetyl-CoA + H2O -> 3-Carboxy-3-hydroxy-4-methylpentanoate + CoA + H+  (cytosol)

13. Lactaldehyde dehydrogenase, EC 1.2.1.22
   H2O + L-Lactaldehyde + NAD+ -> 2 H+ + L-Lactate + NADH  (cytosol)

Genes: Ir9_Rh_00257, Ir9_Rh_00258, Ir9_Rh_01315, Ir9_Rh_00710, Ir9_Rh_00109, Ir9_Rh_01136, Ir9_Rh_01125, Ir9_Rh_01308, Ir9_Rh_00709, Ir9_Rh_00301